Pathway figure: Stage-Dependent Changes of Visual Function and Electrical Response of the Retina in the rd10 Mouse Model
Paper: Stage-Dependent Changes of Visual Function and Electrical Response of the Retina in the rd10 Mouse Model. Seongkwang Cha, et al. Front Cell Neurosci. 2022;16:926096. PMC9345760, F9

Caption: Simple diagram of spiking pathway of ON and OFF retinal ganglion cells (RGCs) in the retinal degeneration (RD) to the mesopic light stimulation. The simple diagram of ON and OFF pathways in the degenerated retina. The stimulated cone photoreceptors affect both ON cone bipolar cells (ON CBCs) and OFF cone bipolar cells (OFF CBCs) via the metabotropic glutamate receptor (mGluR) and the ionotropic glutamate receptor (iGluR)-mediated chemical synapse, respectively. The ON and OFF CBCs directly connect with ON and OFF RGCs, respectively, generating their spikes with glutamatergic input. On the other hand, the stimulated rod photoreceptors affect only rod bipolar cells (RBCs) via the mGluR. The RBCs indirectly connect with ON and OFF RGCs through AII ACs. The AII ACs synapse with ON and OFF RGCs via the gap junction channel-mediated electrical synapse and GABAergic synapse, respectively. In the case of RD, the rod pathway cannot show electro-pharmacological alteration even if the OFF light stimulation activates the OFF pathway.
